Organism: Chondromyces crocatus

Member: 1'-carboxy-chondrochloren decarboxylase, gene cndG, UniProt B9ZUK6, EC 4.1.1.129
  1'-carboxy-chondrochloren A + FAD + 2 H(+) => chondrochloren A + FADH2 + CO2 [RHEA:81491] PMID:20080978
  1'-carboxy-chondrochloren B + FAD + 2 H(+) => chondrochloren B + FADH2 + CO2 [RHEA:81495] PMID:20080978
  Regulation: Activity is not affected by the addition of EDTA or/and EGTA chelators or in the presence of external metals like Zn(2+), Mg(2+), Mn(2+) and Fe(2+) (PubMed:20080978). Activity is inhibited under low oxygen conditions (PubMed:20080978).
  Function: Oxidative decarboxylase involved in the biosynthesis of the antibiotics chondrochloren A and chondrochloren B (PubMed:20080978). Catalyzes the decarboxylation of biologically inactive pre-chondrochloren A and pre-chondrochloren B to yield mature chondrochloren A and chondrochloren B, respectively (PubMed:20080978). Cannot decarboxylate free L-tyrosine, 3-chloro-tyrosine or a number of chlorinated and non-chlorinated analog substrates containing variable N-acyl chains (PubMed:20080978).
  Evidence for the pathway: experimental (PMID:20080978, PMID:19171307)

Pathway: Antibiotic biosynthesis in Chondromyces crocatus.
